MNXR150288: R08487

Reaction: Strictosamide (MNXM12961) = 3alpha(S)-strictosidine (MNXM728173)
Not balanced or not checked.
Compounds:
- Strictosamide (MNXM12961; chebi:80684), C26H30N2O8, charge 0, SMILES C=C[C@H]1[C@H](O[C@@H]2O[C@H](CO)[C@@H](O)[C@H](O)[C@H]2O)OC=C2C(=O)N3CCC4=C(NC5=CC=CC=C54)[C@@H]3C[C@H]21
- 3alpha(S)-strictosidine (MNXM728173; chebi:58193), C27H35N2O9, charge 1, SMILES C=C[C@H]1[C@H](O[C@@H]2O[C@H](CO)[C@@H](O)[C@H](O)[C@H]2O)OC=C(C(=O)OC)[C@H]1C[C@@H]1[NH2+]CCC2=C1NC1=CC=CC=C12

The same reaction in each source database:
- KEGG R08487: 3-alpha(S)-Strictosidine <=> Strictosamide
- ModelSEED rxn12131 (R08487): Strictosidine = Strictosamide
